Ortholog: hemolysin BL lytic component L1
KEGG ortholog K11037
Symbol: hblD

Pathways:
* Quorum sensing (map02024)

Functional classification:
* KEGG Orthology (KO) > Brite Hierarchies > Protein families: signaling and cellular processes > Bacterial toxins
* Bacterial toxins > Type II toxins: Membrane damaging toxins > Pore-forming toxins, Other

References:
* Fagerlund A et al. Bacillus cereus Nhe is a pore-forming toxin with structural and functional properties similar to the ClyA (HlyE, SheA) family of haemolysins, able to induce osmotic lysis in epithelia. Microbiology 154:693-704 (2008) doi:10.1099/mic.0.2007/014134-0
* Ryan PA et al. Molecular cloning and characterization of the genes encoding the L1 and L2 components of hemolysin BL from Bacillus cereus. J Bacteriol 179:2551-6 (1997) PMID:9098052
